# SEPTIN14
Organism: Homo sapiens
Identifier: Q6ZU15
Protein name: Septin-14

Regulation collected from pathway and interaction resources:
- Binding partners, no direction known: SEPTIN9 [HINT, Lit-BM-17; PMID 17922164, 33961781]

Intercellular roles and location: intracellular